Left side:
- S-3-(hexan-1-ol)-L-cysteine [3-sulfanylhexan-1-ol-L-cysteine zwitterion]: CHEBI:156140; formula C9H19NO3S, charge 0; SMILES CCCC(CCO)SC[C@H]([NH3+])C(=O)[O-]
- H2O [water]: CHEBI:15377; formula H2O, charge 0; SMILES O
Right side:
- 3-sulfanyl-1-hexanol [3-mercaptohexanol]: CHEBI:77690; formula C6H14OS, charge 0; SMILES CCCC(S)CCO
- pyruvate: CHEBI:15361; formula C3H3O3, charge -1; SMILES CC(=O)C(=O)[O-]
- NH4(+) [ammonium]: CHEBI:28938; formula H4N, charge 1; SMILES [NH4+]
Reaction SMILES (left to right): CCCC(CCO)SC[C@H]([NH3+])C(=O)[O-].[H]O[H]>>CCCC(S)CCO.CC(=O)C(=O)[O-].[H][N+]([H])([H])[H]
Status: approved, chemically balanced.

Enzymes curated in Swiss-Prot (1 proteins, 1 organisms):
- Corynebacterium striatum: metC, Cysteine-S-conjugate beta-lyase (Q64HC5; physiological direction left-to-right; experimental; PMID:17191898)

Literature: PMID:17191898

These participants make up RHEA:64744: S-3-(hexan-1-ol)-L-cysteine + H2O = 3-sulfanyl-1-hexanol + pyruvate + NH4(+)
Gene Ontology function: GO:0047804 cysteine-S-conjugate beta-lyase activity
Cross-references: MetaCyc RXN-19550
Comment: Multi-step reaction: RHEA:64768 + RHEA:40667 + RHEA:40671.
Specific form of: an S-substituted L-cysteine + H2O = a thiol + pyruvate + NH4(+) (RHEA:18121)
